Pathway figure: CXCL12 in Kidney Diseases: A Friend or Foe?
Paper: The Role of CXCL12 in Kidney Diseases: A Friend or Foe?. Anni Song, et al. Kidney Dis (Basel). 2021 May;7(3):176-185. PMC8216017, F1
Candidate Homo sapiens genes, from OCR of the figure and alias matching: CXCL12, SHH, CXCR4

Caption: Correlation between CXCL12 and AKI. Various pathological stimuli induce HIF-1α, which enhances the CXCL12/CXCR4 axis, ultimately improving AKI regeneration. On the one hand, the CXCL12/CXCR4 axis promotes angiogenesis by VEGF and eNOS-mediated BMCs differentiation into ECs, SP cells-initiated recovery via Shh/Gli 1-ABCG2 pathway. In addition, diverse signaling pathways are also involved, such as PI3K and JNK/STAT signaling pathways. Additionally, the CXCL12/CXCR4 axis also increases tubular cell proliferation due to BMCs differentiation into the tubular epithelia and diverse pathways activation, such as PI3K/Akt and MAPK/Erk signaling pathways. Furthermore, CXCL12-induced inflammatory infiltration including neutrophils infiltration, T-cell depletion, and macrophage initiation is also involved in AKI. AKI, acute kidney injury; EC, endothelial cell; BMC, bone marrow-derived cell; eNOS, endothelial nitric oxide synthase; SP, side population; TEC, tubular epithelia cell.
